ALKBH5 is involved in paraspeckle assembly and is regulated by acetylation and deacetylation by KAT8 and HDAC7, respectively (Human).
GO-CAM causal activity model. Organism: Homo sapiens.

Steps, upstream to downstream:
1. molecular condensate scaffold activity, enabled by ALKBH5 [PMID 37474102]
   occurs in: paraspeckles [PMID 37474102]
   part of: membraneless organelle assembly [PMID 37474102]
   directly positively regulates (+) step 5 (ALKBH5 mRNA N6-methyladenosine dioxygenase activity) [PMID 37474102]
2. protein-lysine-acetyltransferase activity, enabled by KAT8 [PMID 37369679]
   input: ALKBH5 [PMID 37369679]
   part of: regulation of mRNA processing [PMID 37369679]
   directly positively regulates (+) step 3 (PSPC1 RNA binding) [PMID 37369679]
3. RNA binding, enabled by PSPC1 [PMID 22416126]
   occurs in: paraspeckles [PMID 11790299]
   part of: membraneless organelle assembly [PMID 22416126]
   provides input for step 5 (ALKBH5 mRNA N6-methyladenosine dioxygenase activity) [PMID 37369679]
4. protein lysine deacetylase activity, enabled by HDAC7 [PMID 37369679]
   input: ALKBH5 [PMID 37369679]
   part of: regulation of mRNA processing [PMID 37369679]
   removes input for (-) step 5 (ALKBH5 mRNA N6-methyladenosine dioxygenase activity) [PMID 37369679]
5. mRNA N6-methyladenosine dioxygenase activity, enabled by ALKBH5 [PMID 37474102]
   occurs in: paraspeckles [PMID 37474102]
   part of: membraneless organelle assembly [PMID 37474102]

Gene products: ALKBH5, HDAC7, KAT8, PSPC1